A biosynthetic gene cluster
Organism: Staphylococcus aureus subsp. aureus NCTC 8325 (NCBI taxon 93061)
Biosynthetic class: other
Locus: LS483365.1, positions 75998-90444. Evidence linking the locus to the compound: In vitro expression; Enzymatic assays
Annotation: completeness unknown, quality questionable, entry retired (Duplicate of BGC0000943).

Genes, in cluster order
sirC_1 (NCTC8325_00062, SQF72442.1; 332 aa, - strand): siderophore transport system permease. predicted role: transport
sirB (NCTC8325_00063, SQF72443.1; 331 aa, - strand): Siderophore staphylobactin ABC transporter, permease protein SirB. predicted role: transport
sirA (NCTC8325_00064, SQF72444.1; 330 aa, - strand): Siderophore staphylobactin ABC transporter, substrate-binding protein SirA. predicted role: transport
sbnA (NCTC8325_00065, SQF72445.1; 326 aa, + strand): Siderophore staphylobactin biosynthesis protein SbnA. predicted role: biosynthetic, additional; EC 2.5.1.47
sbnB (NCTC8325_00066, SQF72446.1; 336 aa, + strand): Ornithine cyclodeaminase / Siderophore staphylobactin biosynthesis protein SbnB. predicted role: biosynthetic, additional; EC 4.3.1.12
sbnC (NCTC8325_00067, SQF72447.1; 584 aa, + strand): Siderophore staphylobactin biosynthesis protein SbnC. predicted role: biosynthetic; domains IucA_IucC; EC 6.3.2.-
sbnD (NCTC8325_00068, SQF72448.1; 390 aa, + strand): Siderophore staphylobactin biosynthesis protein SbnD. predicted role: transport
sbnE (NCTC8325_00069, SQF72449.1; 578 aa, + strand): Siderophore staphylobactin biosynthesis protein SbnE. predicted role: biosynthetic; domains IucA_IucC; EC 6.3.2.-
iucC_1 (NCTC8325_00070, SQF72450.1; 592 aa, + strand): Siderophore synthase. predicted role: biosynthetic; domains IucA_IucC; EC 6.-.-.-, 6.3.2.-
sbnG (NCTC8325_00071, SQF72451.1; 259 aa, + strand): Siderophore staphylobactin biosynthesis protein SbnG. EC 4.1.2.20
sbnH (NCTC8325_00072, SQF72452.1; 400 aa, + strand): Siderophore staphylobactin biosynthesis protein SbnH. predicted role: biosynthetic, additional; domains Orn_DAP_Arg_deC, Orn_Arg_deC_N; EC 4.1.1.20
sbnI (NCTC8325_00073, SQF72453.1; 254 aa, + strand): Siderophore staphylobactin biosynthesis protein SbnI

References: PMID 19775248, doi:10.1111/j.1365-2958.2009.06880.x

This cluster makes staphyloferrin B (MIBiG BGC0002463).

Compounds
staphyloferrin B: SMILES C(CC(=O)NCCNC(=O)C[C@](CC(=O)NC[C@@H](C(=O)O)N)(C(=O)O)O)C(=O)C(=O)O; database ids npatlas:NPA012996

See also: BGC0000943